Curated chemical-gene interactions, Comparative Toxicogenomics Database
Organism: Rattus norvegicus

Effects on cell and tissue processes:
- [[Vitamin E co-treated with Methomyl] affects carbohydrate metabolic process] which results in increased abundance of the compound, in Urine (PMID 28425351)

Compound: arabitol (MeSH C014999)
